EC 1.1.1.27: L-lactate dehydrogenase (BRENDA) (part 7 of 11)
Reaction: (S)-lactate + NAD+ = pyruvate + NADH + H+

Protein in Staphylococcus aureus: studied in [Garvie 1980]; gene ldh1 [Richardson 2008]; gene ldh-1 [Dong 2009]
Natural substrates and products in Staphylococcus aureus: pyruvate + NADH + H+ <=> (S)-lactate + NAD+ (the nitric oxide-inducible lactate dehydrogenase enables Staphylococcus aureus to resist innate immunity, L-lactate production allows Staphylococcus aureus to maintain redox homeostasis during nitrosative stress and is essential for virulence, regulation, overview) [Richardson 2008]; L-lactate + NAD+ -> pyruvate + NADH + H+ [Dong 2009]
Substrates and products in Staphylococcus aureus: pyruvate + NADH + H+ -> (S)-lactate + NAD+ [Garvie 1980]; pyruvate + NADH + H+ <=> (S)-lactate + NAD+ [Richardson 2008]
Cofactors in Staphylococcus aureus: NADH (coenzyme) [Garvie 1980]; NAD+ [Richardson 2008, Dong 2009]; NADH [Richardson 2008]
Activators (+) in Staphylococcus aureus: fructose 1,6-diphosphate (L-lactate dehydrogenase form which is not activated by fructose 1,6-diphosphate) [Garvie 1980]; the enzyme is induced by nitric aoxide [Richardson 2008]
Inhibitors (-) in Staphylococcus aureus: no inhibition by nitric oxide [Richardson 2008]
Function in Staphylococcus aureus: physiological function (the enzyme catalyzes the stereospecific conversion of lactate to pyruvate and converts NAD+ to NADH, which is an important way of regenerating NAD+, enabling the continuation of glycolysis) [Dong 2009]
Source tissue in Staphylococcus aureus: metabolic adaptation of Staphylococcus aureus to nitrosative stress, overview [Richardson 2008]
Subunits in Staphylococcus aureus: x * 39000, recombinant His6-tagged LDH-1, SDS-PAGE, x * 34600, about, sequence calculation [Dong 2009]
Molecular weight in Staphylococcus aureus: 34600 Da (x * 39000, recombinant His6-tagged LDH-1, SDS-PAGE, x * 34600, about, sequence calculation) [Dong 2009]; 39000 Da (x * 39000, recombinant His6-tagged LDH-1, SDS-PAGE, x * 34600, about, sequence calculation) [Dong 2009]
pH optimum in Staphylococcus aureus: 8.2 (oxidation of lactate) [Garvie 1980]
Crystal structure in Staphylococcus aureus: purified recombinant His-tagged Sa-LDH-1, sitting drop vapour diffusion method, 0.001 ml protein solution, containing 5 mg/ml protein in 20 mM Tris-HCl, 200 mM NaCl, pH 7.5, is mixed with mixed with an equal volume of reservoir solution, containing ,0.2 M calcium chloride dihydrate, 0.1 M Na HEPES, pH 7.5, 28%(v/v) PEG 400, and equilibrated against 0.1 ml reservoir solution, 3 days, X-ray diffraction structure determination and analysis at 2.4 A resolution [Dong 2009]
Cloning in Staphylococcus aureus: gene ldh-1, expression of N-termially His6-tagged enzyme in Escherichia coli BL21 [Dong 2009]
Purification in Staphylococcus aureus: recombinant N-termially His6-tagged LDH-1 from Escherichia coli BL21 by nickel affinity chromatography and gel filtration to homogeneity [Dong 2009]
Application in Staphylococcus aureus: drug development (Sa-LDH-1 can become a potential drug target for antibiotics against Staphylococcus aureus) [Dong 2009]
Names used in Staphylococcus aureus: lactate dehydrogenase [Richardson 2008]; LDH [Richardson 2008]; lactate dehydrogenase is a member of the 2-hydroxyacid oxidoreductase family [Dong 2009]; nitric oxideinducible l-lactate dehydrogenase [Dong 2009]; Sa-LDH-1 [Dong 2009]

Protein in Ipomoea batatas: studied in [Oba 1982, Oba 1977]
Natural substrates and products in Ipomoea batatas: pyruvate + NADH + H+ -> L-lactate + NAD+ (enzyme activity increases in response to infection by black-rot fungus but decreases in response to cutting) [Oba 1977]
Substrates and products in Ipomoea batatas: (S)-lactate + NAD+ <=> pyruvate + NADH + H+ [Oba 1982, Oba 1977]; pyruvate + NADH + H+ <=> (S)-lactate + NAD+ [Oba 1982, Oba 1977]
Cofactors in Ipomoea batatas: NAD+ (coenzyme) [Oba 1982, Oba 1977]; NADH (coenzyme) [Oba 1982, Oba 1977]
Inhibitors (-) in Ipomoea batatas: ADP (isoenzyme I and II, inhibition is reduced by MgCl2) [Oba 1977]; AMP (isoenzyme I and II, inhibition is reduced by MgCl2) [Oba 1977]; ATP (isoenzyme I and II, inhibition is reduced by MgCl2) [Oba 1977]; NAD+ (competitive with respect to NADH, reduction of pyruvate) [Oba 1977]; phosphoenolpyruvate [Oba 1977]
KM in Ipomoea batatas: 0.0125 mM for NADH (pH 7.3, isoenzyme I and isoenzyme II) [Oba 1977]; 0.34 mM for pyruvate (pH 7.3, isoenzyme I) [Oba 1977]; 0.42 mM for pyruvate (pH 7.3, isoenzyme II) [Oba 1977]; 0.5 mM for pyruvate (pH 6.5, isoenzyme II) [Oba 1977]; 0.95 mM for NAD+ (pH 8.2, isoenzyme II) [Oba 1977]; 1.5 mM for pyruvate (pH 6.5) [Oba 1977]; 17 mM for (S)-lactate (pH 8.2, isoenzyme II) [Oba 1977]; 22 mM for (S)-lactate (pH 8.8, isoenzyme I) [Oba 1977]
Specific activity in Ipomoea batatas: 0.714 µmol/min/mg (isoenzyme I) [Oba 1982]; 1.87 µmol/min/mg (isoenzyme II) [Oba 1982]
Source tissue in Ipomoea batatas: root [Oba 1982, Oba 1977]
Molecular weight in Ipomoea batatas: 150000 Da (disc gel electrophoresis) [Oba 1977]
pH optimum in Ipomoea batatas: 7.3 (reduction of pyruvate, isoenzyme I and II) [Oba 1977]; 7.8-8.8 (oxidation of lactate, isoenzyme I and II) [Oba 1977]
Purification in Ipomoea batatas: isoenzyme I and II [Oba 1982, Oba 1977]; partial [Oba 1977]

Protein in Plasmodium malariae: studied in [Brown 2004]; several isozymes [Granchi 2010]
Substrates and products in Plasmodium malariae: (S)-lactate + 3-acetylpyridine adenine dinucleotide -> pyruvate + reduced 3-acetylpyridine adenine dinucleotide [Brown 2004]; pyruvate + NADH + H+ <=> (S)-lactate + NAD+ [Brown 2004]
Cofactors in Plasmodium malariae: NAD+ [Brown 2004]; NADH [Brown 2004]
Inhibitors (-) in Plasmodium malariae: gossylic nitrile 1,1'-diacetate [Brown 2004]; gossypol [Brown 2004]; gossypol lactone [Brown 2004]
Ki in Plasmodium malariae: 0.0015 mM for gossypol lactone (pH 7.5, 25°C) [Brown 2004]; 0.0018 mM for gossylic nitrile 1,1'-diacetate (pH 7.5, 25°C) [Brown 2004]; 0.0126 mM for gossypol (pH 7.5, 25°C) [Brown 2004]
KM in Plasmodium malariae: 0.009 mM for NADH (pH 7.5, 25°C) [Brown 2004]; 0.14 mM for pyruvate (pH 7.5, 25°C) [Brown 2004]; 0.143 mM for NAD+ (pH 9.2, 25°C) [Brown 2004]; 0.168 mM for 3-acetylpyridine adenine dinucleotide (pH 9.2, 25°C) [Brown 2004]; 11.3 mM for (S)-lactate (pH 9.2, 25°C) [Brown 2004]
kcat in Plasmodium malariae: 38.33 s-1 for NAD+ (pH 9.2, 25°C) [Brown 2004]; 38.33 s-1 for (S)-lactate (pH 9.2, 25°C) [Brown 2004]; 125 s-1 for NADH (pH 7.5, 25°C) [Brown 2004]; 125 s-1 for pyruvate (pH 7.5, 25°C) [Brown 2004]; 233.3 s-1 for 3-acetylpyridine adenine dinucleotide (pH 9.2, 25°C) [Brown 2004]
Specific activity in Plasmodium malariae: 216 µmol/min/mg (reduction of pyruvate) [Brown 2004]
pI in Plasmodium malariae: 6.9 [Brown 2004]
Cloning in Plasmodium malariae: expression in Escherichia coli [Brown 2004]
Application in Plasmodium malariae: medicine (potential drug target for new antimalarials) [Brown 2004]
Names used in Plasmodium malariae: lactate dehydrogenase [Granchi 2010]

Protein in Plasmodium ovale: studied in [Brown 2004]; several isozymes [Granchi 2010]
Substrates and products in Plasmodium ovale: (S)-lactate + 3-acetylpyridine adenine dinucleotide -> pyruvate + reduced 3-acetylpyridine adenine dinucleotide [Brown 2004]; pyruvate + NADH + H+ <=> (S)-lactate + NAD+ [Brown 2004]
Cofactors in Plasmodium ovale: NAD+ [Brown 2004]; NADH [Brown 2004]
Inhibitors (-) in Plasmodium ovale: gossylic nitrile 1,1'-diacetate [Brown 2004]; gossypol [Brown 2004]; gossypol lactone [Brown 2004]
Ki in Plasmodium ovale: 0.0005 mM for gossypol lactone (pH 7.5, 25°C) [Brown 2004]; 0.0007 mM for gossylic nitrile 1,1'-diacetate (pH 7.5, 25°C) [Brown 2004]; 0.0019 mM for gossypol (pH 7.5, 25°C) [Brown 2004]
KM in Plasmodium ovale: 0.014 mM for NADH (pH 7.5, 25°C) [Brown 2004]; 0.071 mM for pyruvate (pH 7.5, 25°C) [Brown 2004]; 0.311 mM for NAD+ (pH 9.2, 25°C) [Brown 2004]; 0.408 mM for 3-acetylpyridine adenine dinucleotide (pH 9.2, 25°C) [Brown 2004]; 93 mM for (S)-lactate (pH 9.2, 25°C) [Brown 2004]
kcat in Plasmodium ovale: 25 s-1 for NAD+ (pH 9.2, 25°C) [Brown 2004]; 25 s-1 for (S)-lactate (pH 9.2, 25°C) [Brown 2004]; 153.3 s-1 for 3-acetylpyridine adenine dinucleotide (pH 9.2, 25°C) [Brown 2004]; 266.7 s-1 for NADH (pH 7.5, 25°C) [Brown 2004]; 266.7 s-1 for pyruvate (pH 7.5, 25°C) [Brown 2004]
Specific activity in Plasmodium ovale: 215 µmol/min/mg (reduction of pyruvate) [Brown 2004]
pI in Plasmodium ovale: 8 [Brown 2004]
Cloning in Plasmodium ovale: expression in Escherichia coli [Brown 2004]
Application in Plasmodium ovale: medicine (potential drug target for new antimalarials) [Brown 2004]
Names used in Plasmodium ovale: lactate dehydrogenase [Granchi 2010]

Protein in Plasmodium vivax: Q6JH30 [Brown 2004]; several isozymes [Granchi 2010]
Substrates and products in Plasmodium vivax: (S)-lactate + 3-acetylpyridine adenine dinucleotide -> pyruvate + reduced 3-acetylpyridine adenine dinucleotide [Brown 2004]; pyruvate + NADH + H+ <=> (S)-lactate + NAD+ [Brown 2004]
Cofactors in Plasmodium vivax: NAD+ [Brown 2004]; NADH [Brown 2004]
Inhibitors (-) in Plasmodium vivax: gossylic nitrile 1,1'-diacetate [Brown 2004]; gossypol [Brown 2004]; gossypol lactone [Brown 2004]
Ki in Plasmodium vivax: 0.00007 mM for gossypol lactone (pH 7.5, 25°C) [Brown 2004]; 0.00024 mM for gossylic nitrile 1,1'-diacetate (pH 7.5, 25°C) [Brown 2004]; 0.0014 mM for gossypol (pH 7.5, 25°C) [Brown 2004]
KM in Plasmodium vivax: 0.007 mM for NADH (pH 7.5, 25°C) [Brown 2004]; 0.017 mM for pyruvate (pH 7.5, 25°C) [Brown 2004]; 0.155 mM for NAD+ (pH 9.2, 25°C) [Brown 2004]; 0.182 mM for 3-acetylpyridine adenine dinucleotide (pH 9.2, 25°C) [Brown 2004]; 10.2 mM for (S)-lactate (pH 9.2, 25°C) [Brown 2004]
kcat in Plasmodium vivax: 12.33 s-1 for NAD+ (pH 9.2, 25°C) [Brown 2004]; 12.33 s-1 for (S)-lactate (pH 9.2, 25°C) [Brown 2004]; 126.7 s-1 for NADH (pH 7.5, 25°C) [Brown 2004]; 126.7 s-1 for pyruvate (pH 7.5, 25°C) [Brown 2004]; 333.3 s-1 for 3-acetylpyridine adenine dinucleotide (pH 9.2, 25°C) [Brown 2004]
Specific activity in Plasmodium vivax: 450 µmol/min/mg (reduction of pyruvate) [Brown 2004]
pI in Plasmodium vivax: 6 [Brown 2004]
Cloning in Plasmodium vivax: expression in Escherichia coli [Brown 2004]
Application in Plasmodium vivax: medicine (potential drug target for new antimalarials) [Brown 2004]
Names used in Plasmodium vivax: lactate dehydrogenase [Granchi 2010]

Protein in Latilactobacillus curvatus: studied in [Garvie 1980, Hensel 1977a, Hensel 1977b]
Substrates and products in Latilactobacillus curvatus: fructose 1,6-diphosphate activated enzymes are virtually nonreversible, enzymes which do not require fructose 1,6-diphosphate catalyze reversible reactions [Garvie 1980]; pyruvate + NADH + H+ -> (S)-lactate + NAD+ [Garvie 1980]; (S)-lactate + NAD+ <=> pyruvate + NADH + H+ (the maximal velocity of lactate oxidation is about 10% of pyruvate reduction) [Hensel 1977a]; pyruvate + NADH + H+ <=> (S)-lactate + NAD+ (the maximal velocity of lactate oxidation is only 10% of pyruvate reduction) [Hensel 1977a]; pyruvate + NADPH + H+ -> (S)-lactate + NADP+ (20% of the activity with NADH) [Hensel 1977a]; (S)-lactate + NAD+ <=> pyruvate + NADH + H+ [Hensel 1977b]; pyruvate + NADH + H+ <=> (S)-lactate + NAD+ [Hensel 1977b]
Cofactors in Latilactobacillus curvatus: NADH (coenzyme) [Garvie 1980, Hensel 1977a, Hensel 1977b]; NAD+ (coenzyme) [Hensel 1977a, Hensel 1977b]; NADPH (coenzyme) [Hensel 1977a]
Metals and ions in Latilactobacillus curvatus: Ca2+ (50% of the stimulation with Mn2+, Co2+ or Cd2+, higher concentrations required) [Hensel 1977a]; Cd2+ (stimulation) [Hensel 1977a]; Co2+ (stimulation) [Hensel 1977a]; Mn2+ (stimulation) [Hensel 1977a]
Activators (+) in Latilactobacillus curvatus: fructose 1,6-diphosphate (L-lactate dehydrogenase form which is activated by fructose 1,6-diphosphate) [Garvie 1980, Hensel 1977a]
Inhibitors (-) in Latilactobacillus curvatus: iodoacetate (no effect) [Hensel 1977b]
KM in Latilactobacillus curvatus: 0.033 mM for NADH [Garvie 1980]; influence of pH [Hensel 1977a]; 280 mM for (S)-lactate [Hensel 1977a]
Specific activity in Latilactobacillus curvatus: 2030 µmol/min/mg [Hensel 1977a]
pH optimum in Latilactobacillus curvatus: 4.5 (reduction of pyruvate) [Garvie 1980]; 4.5 [Hensel 1977a]
Thermal stability in Latilactobacillus curvatus: 60 °C (5 min, complete inactivation without stabilizer, Mn2+ in combination with fructose 1,6-diphosphate stabilizes the enzyme completely) [Hensel 1977a]
Stability in Latilactobacillus curvatus: irreversible loss of activity after several hours when the concentration is below 0.1 mg protein per ml [Hensel 1977a]; Mn2+ and fructose 1,6-diphosphate are required during dialysis at pH 5.5, very unstable during dialysis at pH 7.5 although Mn2+ and fructose 1,6-diphosphate are added [Hensel 1977a]

Protein in Epidalea calamita: studied in [Mendiola 1991]
Natural substrates and products in Epidalea calamita: L-lactate + NAD+ <=> pyruvate + NADH (the enzyme plays two important roles in heart metabolism, it catalyzes pyruvate reduction, mainly at the beginning of effort, or during hypoxia, and also catalyzes the oxidation of lactate released into the blood by other tissues, such as skeletal muscle, which would be used as substrate fuel by the heart mainly during steady-state exercise or during recuperation) [Mendiola 1991]; pyruvate + NADH + H+ <=> L-lactate + NAD+ [Mendiola 1991]
Substrates and products in Epidalea calamita: (S)-lactate + NAD+ <=> pyruvate + NADH + H+ [Mendiola 1991]; pyruvate + NADH + H+ <=> (S)-lactate + NAD+ [Mendiola 1991]
Cofactors in Epidalea calamita: NAD+ (coenzyme) [Mendiola 1991]; NADH (coenzyme) [Mendiola 1991]
KM in Epidalea calamita: 0.016 mM for pyruvate (20°C, pH 7) [Mendiola 1991]; 0.018 mM for pyruvate (15°C, pH 7) [Mendiola 1991]; 0.025 mM for pyruvate (15°C, pH 7.4) [Mendiola 1991]; 0.039 mM for pyruvate (20°C, pH 7.4) [Mendiola 1991]; 0.057 mM for pyruvate (15°C, pH 8) [Mendiola 1991]; 0.061 mM for pyruvate (30°C, pH 7) [Mendiola 1991]; 0.078 mM for pyruvate (20°C, pH 8) [Mendiola 1991]; 0.086 mM for pyruvate (30°C, pH 7.4) [Mendiola 1991]; 0.145 mM for pyruvate (30°C, pH 8) [Mendiola 1991]; 0.515 mM for (S)-lactate (15°C, pH 8) [Mendiola 1991]; 0.567 mM for (S)-lactate (15°C, pH 7.4) [Mendiola 1991]; 0.616 mM for (S)-lactate (20°C, pH 8) [Mendiola 1991]; 0.641 mM for (S)-lactate (20°C, pH 7.4) [Mendiola 1991]; 0.803 mM for (S)-lactate (20°C, pH 7) [Mendiola 1991]; 0.862 mM for (S)-lactate (15°C, pH 7) [Mendiola 1991]; 0.909 mM for (S)-lactate (30°C, pH 7) [Mendiola 1991]; 0.94 mM for (S)-lactate (30°C, pH 7.4) [Mendiola 1991]; 1.191 mM for (S)-lactate (30°C, pH 8) [Mendiola 1991]
Source tissue in Epidalea calamita: heart [Mendiola 1991]

Protein in Molinema dessetae: studied in [Marchat 1996]
Substrates and products in Molinema dessetae: (S)-lactate + NAD+ <=> pyruvate + NADH + H+ (pyruvate reduction is the favored reaction) [Marchat 1996]; pyruvate + NADH + H+ <=> (S)-lactate + NAD+ (pyruvate reduction is the favored reaction) [Marchat 1996]
Cofactors in Molinema dessetae: NAD+ (coenzyme) [Marchat 1996]; NADH (coenzyme) [Marchat 1996]
Inhibitors (-) in Molinema dessetae: Hg2+ [Marchat 1996]; iodoacetate [Marchat 1996]; oxalate (noncompetitive with pyruvate, competitive with lactate) [Marchat 1996]; oxamate (competitive with pyruvate, noncompetitive with lactate) [Marchat 1996]; p-chloromercuribenzoate [Marchat 1996]
KM in Molinema dessetae: 0.18 mM for NAD+ [Marchat 1996]; 0.25 mM for NADH [Marchat 1996]; 0.34 mM for pyruvate [Marchat 1996]; 2.5 mM for (S)-lactate [Marchat 1996]
Specific activity in Molinema dessetae: 80.27 µmol/min/mg [Marchat 1996]
Subunits in Molinema dessetae: dimer (2 * 58000, isoenzyme LDH1 and LDH2, SDS-PAGE) [Marchat 1996]
Molecular weight in Molinema dessetae: 58000 Da (2 * 58000, isoenzyme LDH1 and LDH2, SDS-PAGE) [Marchat 1996]; 113000 Da (gel filtration) [Marchat 1996]
pH optimum in Molinema dessetae: 6.8 (reduction of pyruvate) [Marchat 1996]; 8.6 (oxidation of lactate) [Marchat 1996]
pH range in Molinema dessetae: 6-8 (pH 6.0: 85% of maximal activity, pH 8.0: 45% of maximal activity, reduction of pyruvate) [Marchat 1996]; 8-9.6 (pH 8.0: 60% of maximal activity, pH 9.6: 45% of maximal activity, oxidation of lactate) [Marchat 1996]
Thermal stability in Molinema dessetae: 50 °C (15 min, 2% loss of activity) [Marchat 1996]; 55 °C (stable below) [Marchat 1996]
Purification in Molinema dessetae: two major isoenzymes LDH1 and LDH2 [Marchat 1996]

Protein in Pelophylax perezi: studied in [Mendiola 1991]
Natural substrates and products in Pelophylax perezi: L-lactate + NAD+ <=> pyruvate + NADH (the enzyme plays two important roles in heart metabolism, it catalyzes pyruvate reduction, mainly at the beginning of effort, or during hypoxia, and also catalyzes the oxidation of lactate released into the blood by other tissues, such as skeletal muscle, which would be used as substrate fuel by the heart mainly during steady-state exercise or during recuperation) [Mendiola 1991]; pyruvate + NADH + H+ <=> L-lactate + NAD+ [Mendiola 1991]
Substrates and products in Pelophylax perezi: (S)-lactate + NAD+ <=> pyruvate + NADH + H+ [Mendiola 1991]; pyruvate + NADH + H+ <=> (S)-lactate + NAD+ [Mendiola 1991]
Cofactors in Pelophylax perezi: NAD+ (coenzyme) [Mendiola 1991]; NADH (coenzyme) [Mendiola 1991]
KM in Pelophylax perezi: 0.027 mM for pyruvate (15°C, pH 7) [Mendiola 1991]; 0.033 mM for pyruvate (20°C, pH 7) [Mendiola 1991]; 0.044 mM for pyruvate (15°C, pH 7.4) [Mendiola 1991]; 0.054 mM for pyruvate (20°C, pH 7.4) [Mendiola 1991]; 0.061 mM for pyruvate (30°C, pH 7) [Mendiola 1991]; 0.11 mM for pyruvate (15°C, pH 8) [Mendiola 1991]; 0.117 mM for pyruvate (30°C, pH 7.4) [Mendiola 1991]; 0.171 mM for pyruvate (20°C, pH 8) [Mendiola 1991]; 0.312 mM for pyruvate (30°C, pH 7.4) [Mendiola 1991]; 0.517 mM for (S)-lactate (20°C, pH 8) [Mendiola 1991]; 0.537 mM for (S)-lactate (20°C, pH 7.4) [Mendiola 1991]; 0.541 mM for (S)-lactate (15°C, pH 8) [Mendiola 1991]; 0.62 mM for (S)-lactate (15°C, pH 7.4) [Mendiola 1991]; 0.735 mM for (S)-lactate (15°C, pH 7) [Mendiola 1991]; 0.822 mM for (S)-lactate (30°C, pH 7) [Mendiola 1991]; 0.966 mM for (S)-lactate (20°C, pH 7) [Mendiola 1991]; 1.016 mM for (S)-lactate (30°C, pH 7.4) [Mendiola 1991]; 1.33 mM for (S)-lactate (30°C, pH 7) [Mendiola 1991]

Protein in Agama stellio stellio: studied in [Al-Jassabi 2002]
Substrates and products in Agama stellio stellio: pyruvate + NADH + H+ <=> (S)-lactate + NAD+ [Al-Jassabi 2002]
Cofactors in Agama stellio stellio: NAD+ [Al-Jassabi 2002]; NADH [Al-Jassabi 2002]
Inhibitors (-) in Agama stellio stellio: Co2+ (both directions) [Al-Jassabi 2002]; Cu2+ (both directions) [Al-Jassabi 2002]; glutamate (both directions) [Al-Jassabi 2002]; Mg2+ (both directions) [Al-Jassabi 2002]; Mn2+ (both directions) [Al-Jassabi 2002]; oxalate (both directions) [Al-Jassabi 2002]
KM in Agama stellio stellio: 0.02 mM for NAD+ (pH 7.5, 25°C) [Al-Jassabi 2002]; 0.02 mM for pyruvate (pH 7.5, 25°C) [Al-Jassabi 2002]; 0.04 mM for NADH (pH 7.5, 25°C) [Al-Jassabi 2002]; 8.1 mM for (S)-lactate (pH 7.5, 25°C) [Al-Jassabi 2002]
Specific activity in Agama stellio stellio: 53 µmol/min/mg [Al-Jassabi 2002]
Source tissue in Agama stellio stellio: skeletal muscle [Al-Jassabi 2002]
Subunits in Agama stellio stellio: x * 36000, SDS-PAGE [Al-Jassabi 2002]
Molecular weight in Agama stellio stellio: 36000 Da (x * 36000, SDS-PAGE) [Al-Jassabi 2002]
pH optimum in Agama stellio stellio: 7.5 (with pyruvate as substrate) [Al-Jassabi 2002]; 9.2 (with lactate as substrate) [Al-Jassabi 2002]
pH range in Agama stellio stellio: 5.4-10.8 (pH 5.4: about 60% of maximal activity, pH 10.8: about 55% of maximal activity, reaction with pyruvate) [Al-Jassabi 2002]; 6.6-10.8 (pH 5.4: about 55% of maximal activity, pH 10.8: about 55% of maximal activity, reaction with lactate) [Al-Jassabi 2002]
Thermal stability in Agama stellio stellio: 70 °C (30 min, stable) [Al-Jassabi 2002]; 90 °C (rapid inactivation) [Al-Jassabi 2002]
Purification in Agama stellio stellio: isoenzyme LDH-5 [Al-Jassabi 2002]

Protein in Rattus norvegicus: studied in [Saad 2006, Kaja 2017]; male adult Wistar rats [Kade 2009]; female Sprague-Dawley rats [Starnes 2008]
Substrates and products in Rattus norvegicus: (S)-lactate + NAD+ -> pyruvate + NADH + H+ [Saad 2006]; pyruvate + NADH + H+ -> L-lactate + NAD+ [Kade 2009]; pyruvate + NADH + H+ -> lactate + NAD+ [Starnes 2008]
Cofactors in Rattus norvegicus: NAD+ [Saad 2006]
Activators (+) in Rattus norvegicus: hearts perfused with Krebs-Henseleit buffer, subjected to 30 min of global ischemia followed by normoxic reperfusion, which causes tissue damage and elevate LDH release [Starnes 2008]
Inhibitors (-) in Rattus norvegicus: 3-nitropropionate [Saad 2006]; methylmalonate (IC50: 4.6 mM (enzyme from brain), 4.6 mM (enzyme from liver)) [Saad 2006]; dicholesteroyl diselenide (inhibition of different isoforms of lactate dehydrogenase by dicholesteroyl diselenide possibly involves the modification of the thiol groups at the NAD+ binding site of the enzyme. Exerts profound concentration dependent inhibitory effect on the activity of renal LDH. Inhibitory effect on hepatic LDH is markedly pronounced at 2, 4, 8 and 10 microM. Strongly inhibits cardiac LDH activity when NAD+ is omitted from the pre-incubating medium than when lactate is absent from the pre-incubating medium, significantly inhibits the enzyme activity at 1, 2, 4, and 8 microM) [Kade 2009]; diphenyl diselenide (inhibition of different isoforms of lactate dehydrogenase by diphenyl diselenide possibly involves the modification of the thiol groups at the NAD+ binding site of the enzyme. Inhibitory effect on hepatic LDH is markedly different at 10 microM. Markedly inhibits cardiac LDH activity at 8 and 10 microM) [Kade 2009]; short-term storage in Krebs-Henseleit buffer for 24 h at 4°C does not affect LDH activity, but a 42% decline occurs at 23°C. After 48 h, activity declines 11% at 4°C and 98% at 23°C. Frozen storage results in a 40% loss at -80°C and a 79% loss at -20°C [Starnes 2008]
Ki in Rattus norvegicus: 3.02 mM for methylmalonate (enzyme from brain) [Saad 2006]
IC50 in Rattus norvegicus: 4.6 mM for methylmalonate (IC50: 4.6 mM (enzyme from brain), 4.6 mM (enzyme from liver)) [Saad 2006]
KM in Rattus norvegicus: 1.79 mM for (S)-lactate [Saad 2006]
Source tissue in Rattus norvegicus: brain [Saad 2006]; liver [Saad 2006, Kade 2009]; heart [Kade 2009, Starnes 2008]; kidney [Kade 2009]
Storage in Rattus norvegicus: 4°C, Krebs-Henseleit buffer, 24 h [Starnes 2008]
Purification in Rattus norvegicus: partially purified renal LDH [Kade 2009]
Application in Rattus norvegicus: analysis (reproducible and validated LDH assay optimized for several cell types for application in clinical medicine and biomedical sciences. Assay is cost effective and allows for experiment-specific optimization) [Kaja 2017]
Names used in Rattus norvegicus: lactate dehydrogenase [Kade 2009, Starnes 2008]; LDH [Kade 2009, Starnes 2008]

Protein in Toxoplasma gondii: P90613 [Kavanagh 2004]; P90613, Q27797 [Liwak 2009]
Natural substrates and products in Toxoplasma gondii: pyruvate + NADH + H+ -> (S)-lactate + NAD+ (terminal enzyme in aerobic glycolysis necessary for NAD+ regeneration) [Kavanagh 2004]
Substrates and products in Toxoplasma gondii: pyruvate + NADH + H+ -> (S)-lactate + NAD+ [Kavanagh 2004]; pyruvate + NADH -> L-lactate + NAD+ (LDH1 has an important physiological function, in addition to being a glycolytic enzyme and differentiation marker. The enzymatic activity, growth, and virulence of tachyzoites are unaffected by the presence of the recombinant protein. Overexpression of LDH1 enhances the parasite's ability to differentiate) [Liwak 2009]; pyruvate + NADH -> L-lactate + NAD+ (LDH2 has an important physiological function, in addition to being a glycolytic enzyme and differentiation marker. The enzymatic activity, growth, and virulence of tachyzoites are unaffected by the presence of the recombinant protein. Overexpression of LDH2 enhances the parasite's ability to differentiate) [Liwak 2009]
Cofactors in Toxoplasma gondii: NADH [Kavanagh 2004]
Localisation in Toxoplasma gondii: cytosol [Liwak 2009]
Source tissue in Toxoplasma gondii: bradyzoite (LDH2) [Liwak 2009]; LDH1 is absent from bradyzoites [Liwak 2009]; LDH2 is absent from tachyzoites [Liwak 2009]; tachyzoite [Liwak 2009]
Molecular weight in Toxoplasma gondii: 39200 Da (antibodies) [Liwak 2009]; 39900 Da (antibodies) [Liwak 2009]
pH range in Toxoplasma gondii: under alkaline conditions the presence of the recombinant LDH protein increases the differentiation [Liwak 2009]; under alkaline conditions the presence of the recombinant LDH proteins increases the differentiation [Liwak 2009]
Crystal structure in Toxoplasma gondii: in apo-form and in ternary complexes containing NAD+ or NAD+-analogue 3-acetylpyridine adenine dinucleotide and sulfate or the inhibitor oxalate [Kavanagh 2004]
Cloning in Toxoplasma gondii: expression in Escherichia coli [Kavanagh 2004]; into expression plasmid pTUB8Myc-His-X-HX under the control of a modified tubulin promoter. Type I strain of Toxoplasma gondii RHDELTAHX transformed with plasmid. Transgenic parasites overexpressing LDH1 [Liwak 2009]; into expression plasmid pTUB8Myc-His-X-HX under the control of a modified tubulin promoter. Type I strain of Toxoplasma gondii RHDELTAHX transformed with plasmid. Transgenic parasites overexpressing LDH2 [Liwak 2009]
Application in Toxoplasma gondii: medicine (structural characterization of the enzyme and active-site differences from the human lactate dehydrogenase may be useful for structural-based design of new treatments for toxoplasmic infections) [Kavanagh 2004]
Names used in Toxoplasma gondii: LDH1 [Kavanagh 2004, Liwak 2009]; lactate dehydrogenase [Liwak 2009]; LDH2 [Liwak 2009]

Protein in Rhizopus oryzae ATCC 9363: studied in [Skory 2009]
Substrates and products in Rhizopus oryzae ATCC 9363: pyruvate + NADH + H+ -> lactate + NAD+ [Skory 2009]
Activators (+) in Rhizopus oryzae ATCC 9363: presence of an amino terminal fusion with a small ubiquitin-related modifier, SUMO, increases the oxidative activity per micromol protein by more than 100fold, while having little effect on the reductive LDH activity [Skory 2009]
Inhibitors (-) in Rhizopus oryzae ATCC 9363: fructose 1,6-bisphosphate (10 mM significantly inhibits LDHA abd LDHB (by 86%) in a non-competitive manner. Level of inhibition seems to be even more pronounced at pH 6.2, compared to the optimal pH 6.8. At the more acidic pH and in the presence of 10 mM, there is almost a 97% decrease in activity for LDHB) [Skory 2009]
Ki in Rhizopus oryzae ATCC 9363: 1.2 mM for fructose 1,6-bisphosphate (LDHA) [Skory 2009]; 3.2 mM for fructose 1,6-bisphosphate (LDHB) [Skory 2009]
KM in Rhizopus oryzae ATCC 9363: 1.3 mM for pyruvate (LDHB, in the presence of 0.25 mM NADH) [Skory 2009]; 1.9 mM for pyruvate (LDHB, in the presence of 0.2 mM NADH) [Skory 2009]; 2.8 mM for pyruvate (LDHB, in the presence of 0.15 mM NADH) [Skory 2009]; 4.8 mM for pyruvate (LDHB, in the presence of 0.125 mM NADH) [Skory 2009]; 47.4 mM for Lactate (LDHB, in the presence of 3.75 mM NAD+) [Skory 2009]
kcat in Rhizopus oryzae ATCC 9363: 197 s-1 for pyruvate (LDHB, in the presence of 0.125 mM NADH) [Skory 2009]; 244 s-1 for pyruvate (LDHB, in the presence of 0.15 mM NADH) [Skory 2009]; 318 s-1 for pyruvate (LDHB, in the presence of 0.2 mM NADH) [Skory 2009]; 320 s-1 for pyruvate (RLDHB, in the presence of 0.25 mM NADH) [Skory 2009]
pH optimum in Rhizopus oryzae ATCC 9363: 6.8 [Skory 2009]
pH range in Rhizopus oryzae ATCC 9363: 6.4-6.9 (LDHB, in Bis-Tris-propane buffer) [Skory 2009]
Storage in Rhizopus oryzae ATCC 9363: 4°C, glycerol and DDT containing buffer [Skory 2009]
Cloning in Rhizopus oryzae ATCC 9363: into pET-SUMO and expressed as 6× His Tag in Escherichia coli BL21 [Skory 2009]
Purification in Rhizopus oryzae ATCC 9363: on cobalt affinity resin [Skory 2009]
Names used in Rhizopus oryzae ATCC 9363: lactate dehydrogenase [Skory 2009]; LdhA [Skory 2009]; LDHB [Skory 2009]

References:
[Garvie 1980] Garvie, E.I. Bacterial lactate dehydrogenases (1980), Microbiol. Rev., 44, 106-139.
[Oba 1982] Oba, K.; Uritani, I. L-Lactate dehydrogenase isozymes from sweet potato roots (1982), Methods Enzymol., 89, 345-351.
[Oba 1977] Oba, K.; Murakami, S.; Uritani, I. Partial purification and characterization of L-lactate dehydrogenase isozymes from sweet potato roots (1977), J. Biochem., 81, 1193-1201.
[Hensel 1977a] Hensel, R.; Mayr, U.; Stetter, K.O.; Kandler, O. Comparative studies of lactic acid dehydrogenases in lactic acid bacteria. I. Purification and kinetics of the allosteric L-lactic acid dehydrogenase from Lactobacillus casei ssp. casei and Lactobacillus curvatus (1977), Arch. Microbiol., 112, 81-93.
[Hensel 1977b] Hensel, R.; Mayr, U.; Fujiki, H.; Kandler, O. Comparative studies of lactate dehydrogenases in lactic acid bacteria. Amino-acid composition of an active-site region and chemical properties of the L-lactate dehydrogenase of Lactobacillus casei, Lactobacillus curvatus, Lactobacillus plantarum, and Lactobacillus acidophilus (1977), Eur. J. Biochem., 80, 83-92.
[Marchat 1996] Marchat, L.; Loiseau, P.M.; Petek, F. Purification and characterization of lactate dehydrogenase isoenzymes 1 and 2 from Molinema dessetae (Nematoda:Filarioidea) (1996), Parasitol. Res., 82, 672-680.
[Mendiola 1991] Mendiola, P.; De Costa, J. The effects of temperature and pH on the kinetic properties of heart muscle lactate dehydrogenase from anuran amphibians (1991), Comp. Biochem. Physiol. B, 98, 529-534.
[Brown 2004] Brown, W.M.; Yowell, C.A.; Hoard, A.; vander Jagt, T.A.; Hunsaker, L.A.; Deck, L.M.; Royer, R.E.; Piper, R.C.; Dame, J.B.; Makler, M.T.; vander Jagt, D.L. Comparative structural analysis and kinetic properties of lactate dehydrogenases from the four species of human Malarial parasites (2004), Biochemistry, 43, 6219-6229.
[Kavanagh 2004] Kavanagh, K.L.; Elling, R.A.; Wilson, D.K. Structure of Toxoplasma gondii LDH1: active-site differences from human lactate dehydrogenases and the structural basis for efficient APAD+ use (2004), Biochemistry, 43, 879-889.
[Al-Jassabi 2002] Al-Jassabi, S. Purification and kinetic properties of skeletal muscle lactate dehydrogenase from the lizard Agama stellio stellio (2002), Biochemistry, 67, 786-789.
[Saad 2006] Saad, L.O.; Mirandola, S.R.; Maciel, E.N.; Castilho, R.F. Lactate dehydrogenase activity is inhibited by methylmalonate in vitro (2006), Neurochem. Res., 31, 541-548.
[Richardson 2008] Richardson, A.R.; Libby, S.J.; Fang, F.C. A nitric oxide-inducible lactate dehydrogenase enables Staphylococcus aureus to resist innate immunity (2008), Science, 319, 1672-1676.
[Kade 2009] Kade, I.J.; Paixao, M.W.; Rodrigues, O.E.; Ibukun, E.O.; Braga, A.L.; Zeni, G.; Nogueira, C.W.; Rocha, J.B. Studies on the antioxidant effect and interaction of diphenyl diselenide and dicholesteroyl diselenide with hepatic delta-aminolevulinic acid dehydratase and isoforms of lactate dehydrogenase (2009), Toxicol. In Vitro, 23, 14-20.
[Skory 2009] Skory, C.; Mertens, J.; Rich, J. Inhibition of Rhizopus lactate dehydrogenase by fructose 1,6-bisphosphate (2009), Enzyme Microb. Technol., 44, 242-247.
[Liwak 2009] Liwak, U.; Ananvoranich, S. Toxoplasma gondii: Over-expression of lactate dehydrogenase enhances differentiation under alkaline conditions (2009), Exp. Parasitol., 122, 155-161.
[Starnes 2008] Starnes, J. Effect of storage conditions on lactate dehydrogenase released from perfused hearts (2008), Int. J. Cardiol., 127, 114-116.
[Dong 2009] Dong, J.B.; Liu, X.; Li, L.F.; Wu, S.; Su, X.D. Preliminary X-ray crystallographic analysis of a nitric oxide-inducible lactate dehydrogenase from Staphylococcus aureus (2009), Acta Crystallogr. Sect. F, 65, 1053-1055.
[Granchi 2010] Granchi, C.; Bertini, S.; Macchia, M.; Minutolo, F. Inhibitors of lactate dehydrogenase isoforms and their therapeutic potentials (2010), Curr. Med. Chem., 17, 672-697.
[Kaja 2017] Kaja, S.; Payne, A.J.; Naumchuk, Y.; Koulen, P. Quantification of lactate dehydrogenase for cell viability testing using cell lines and primary cultured astrocytes (2017), Curr. Protoc. Toxicol., 72, 2.26.1-2.26.10.